Lysine biosynthesis in Clostridioides difficile 630
Subsystem of iCN900, a genome-scale metabolic model of Clostridioides difficile 630. It holds 13 reactions and 15 genes.

reaction | equation | compartment | EC | gene rule | PMID
Dihydrodipicolinate synthase | L-Aspartate 4-semialdehyde + Pyruvate → 2,3-Dihydrodipicolinate + 2 H2O + H+ | cytosol | - | dapA1 [CD630_30000] or dapA2 [CD630_32230] or dapA3 [CD630_32250] or dapA4 [CD630_36270] | -
Dihydrodipicolinate reductase (NADPH) | 2,3-Dihydrodipicolinate + H+ + NADPH → NADP+ + 2,3,4,5-Tetrahydrodipicolinate | cytosol | 1.3.1.26 | dapB1 [CD630_32260] or dapB2 [CD630_32290] | -
THDPS_2 | H2O + Succinyl-CoA + 2,3,4,5-Tetrahydrodipicolinate → CoA + N-Succinyl-LL-2,6-diaminoheptanedioate | cytosol | - | dapH [CD630_32270] | -
SDPTA_2 | L-Glutamate + N-Succinyl-LL-2,6-diaminoheptanedioate → 2-Oxoglutarate + N-Succinyl-2-L-amino-6-oxoheptanedioate | cytosol | - | - | -
AACT | Acetyl-CoA + 2-Oxoglutarate + H2O + 2 H+ ⇌ CoA + 2 Hydroxybutane 1 2 4 tricarboxylate C7H7O7 | cytosol | - | aksA [CD630_08320] | -
HCITI | 2 Hydroxybutane 1 2 4 tricarboxylate C7H7O7 ⇌ Homoisocitrate C7H7O7 | cytosol | - | - | -
HICITD | Homoisocitrate C7H7O7 + NAD+ ⇌ 2 Oxoadipate + CO2 + 3 H+ + NADH | cytosol | - | aksA [CD630_08320] | -
SDPDS_2 | H2O + N-Succinyl-2-L-amino-6-oxoheptanedioate → LL-2,6-Diaminoheptanedioate + Succinate | cytosol | - | CD630_31020 or CD630_21730 or CD630_20840 | -
Diaminopimelate epimerase | LL-2,6-Diaminoheptanedioate → Meso-2,6-Diaminoheptanedioate | cytosol | 5.1.1.7 | dapF [CD630_25900] | -
UDP-N-acetylmuramoyl-L-alanyl-D-glutamyl-meso-2,6-diaminopimelate synthetase | Meso-2,6-Diaminoheptanedioate + ATP + UDP-N-acetylmuramoyl-L-alanyl-D-glutamate → ADP + H+ + Phosphate + UDP-N-acetylmuramoyl-L-alanyl-D-gamma-glutamyl-meso-2,6-diaminopimelate | cytosol | 6.3.2.13 | murE [CD630_26640] | -
Diaminopimelate decarboxylase | Meso-2,6-Diaminoheptanedioate + H+ → CO2 + L-Lysine | cytosol | 4.1.1.20 | lysA [CD630_20530] or CD630_18080 | -
Dihydrodipicolinate reductase (NADH) reversible | 2,3-Dihydrodipicolinate + H+ + NADH → NAD+ + 2,3,4,5-Tetrahydrodipicolinate | cytosol | 1.3.1.26 | dapB1 [CD630_32260] or dapB2 [CD630_32290] | -
PYAS | L-Aspartate 4-semialdehyde + Pyruvate → H2O + H+ + 2,3,4,5-Tetrahydrodipicolinate | cytosol | - | dapA1 [CD630_30000] or dapA2 [CD630_32230] or dapA3 [CD630_32250] or dapA4 [CD630_36270] | -

Genes: dapA1, dapA2, dapA3, dapA4, CD630_31020, CD630_21730, CD630_20840, murE, dapF, aksA, dapB1, dapB2, dapH, lysA, CD630_18080